Ubiquitin Proteasome Pathway Transcriptome in Epithelial Ovarian Cancer
Ubiquitin Proteasome Pathway Transcriptome in Epithelial Ovarian Cancer. Jerry Vriend, et al. Cancers (Basel). 2021 Jun;13(11):2659. PMC8198060, F2

Ubiquitination and deubiquitination in the FA pathway: UBE2T (E2 conjugase), FANCL (E3 ligase), BRCA1 (E3 ligase), and SLX4 (E3 ligase adaptor). U, Ubiquitin; P, phosphate; ICL, interstrand crosslink. USP1 (deubiquitinase). Monoubiquitination of FANCD2 is required for DNA repair. Via UBE2T and FANCL, ubiquitin is transferred to FANCD2. Deubiquitination occurs after DNA repair is completed.

Automatic matches of the figure's words to Homo sapiens gene names (unchecked): FANCD2, FANCI, BRCA1, SLX4, FANCL, UBE2T, FANCC, FANCA, FANCB, USP1
Automatic matches of the figure's words to Mus musculus gene names (unchecked): Fancd2, Fanci, Brca1, Slx4, fa, Fancl, Ube2t, Fancc, Fanca, Fancb, Usp1
